Equation: a 2-acyl-sn-glycero-3-phosphocholine + an acyl-CoA = a 1,2-diacyl-sn-glycero-3-phosphocholine + CoA
Left side:
- a 2-acyl-sn-glycero-3-phosphocholine [2-acyl-sn-glycero-3-phosphocholine]: CHEBI:57875; formula C9H19NO7PR, charge 0; SMILES [1*]C(=O)O[C@H](CO)COP(=O)([O-])OCC[N+](C)(C)C
- an acyl-CoA [acyl-CoA(4−)]: CHEBI:58342; formula C22H31N7O17P3SR, charge -4; SMILES [1*]C(=O)SCCNC(=O)CCNC(=O)[C@H](O)C(C)(C)COP(=O)([O-])OP(=O)([O-])OC[C@H]1O[C@@H](n2cnc3c(N)ncnc32)[C@H](O)[C@@H]1OP(=O)([O-])[O-]
Right side:
- a 1,2-diacyl-sn-glycero-3-phosphocholine [1,2-diacyl-sn-glycero-3-phosphocholine]: CHEBI:57643; formula C10H18NO8PR2, charge 0; SMILES [1*]C(=O)OC[C@H](COP(=O)([O-])OCC[N+](C)(C)C)OC([2*])=O
- CoA [coenzyme A(4−)]: CHEBI:57287; formula C21H32N7O16P3S, charge -4; SMILES CC(C)(COP(=O)([O-])OP(=O)([O-])OC[C@H]1O[C@@H](n2cnc3c(N)ncnc32)[C@H](O)[C@@H]1OP(=O)([O-])[O-])[C@@H](O)C(=O)NCCC(=O)NCCS
Reaction SMILES (left to right): [1*]C(=O)O[C@H](CO)COP(=O)([O-])OCC[N+](C)(C)C.[1*]C(=O)SCCNC(=O)CCNC(=O)[C@H](O)C(C)(C)COP(=O)([O-])OP(=O)([O-])OC[C@H]1O[C@@H](N2C=NC3=C2N=CN=C3N)[C@H](O)[C@@H]1OP(=O)([O-])[O-]>>[1*]C(=O)OC[C@]([H])(COP(=O)([O-])OCC[N+](C)(C)C)OC([2*])=O.CC(C)(COP(=O)([O-])OP(=O)([O-])OC[C@H]1O[C@@H](N2C=NC3=C2N=CN=C3N)[C@H](O)[C@@H]1OP(=O)([O-])[O-])[C@@H](O)C(=O)NCCC(=O)NCCS
Status: approved, chemically balanced.
General form of 18 reaction(s):
- 2-(9Z-octadecenoyl)-sn-glycero-3-phosphocholine + octadecanoyl-CoA = 1-octadecanoyl-2-(9Z-octadecenoyl)-sn-glycero-3-phosphocholine + CoA (RHEA:74799)
- 2-(9Z,12Z-octadecadienoyl)-sn-glycero-3-phosphocholine + octadecanoyl-CoA = 1-octadecanoyl-2-(9Z,12Z)-octadecadienoyl-sn-glycero-3-phosphocholine + CoA (RHEA:74803)
- 2-(5Z,8Z,11Z,14Z)-eicosatetraenoyl-sn-glycero-3-phosphocholine + octadecanoyl-CoA = 1-octadecanoyl-2-(5Z,8Z,11Z,14Z-eicosatetraenoyl)-sn-glycero-3-phosphocholine + CoA (RHEA:74807)
- 2-(9Z-octadecenoyl)-sn-glycero-3-phosphocholine + hexadecanoyl-CoA = 1-hexadecanoyl-2-(9Z-octadecenoyl)-sn-glycero-3-phosphocholine + CoA (RHEA:74811)
- 2-(4Z,7Z,10Z,13Z,16Z,19Z-docosahexaenoyl)-sn-glycero-3-phosphocholine + octadecanoyl-CoA = 1-octadecanoyl-2-(4Z,7Z,10Z,13Z,16Z,19Z-docosahexaenoyl)-sn-glycero-3-phosphocholine + CoA (RHEA:74823)
- 2-(9Z-octadecenoyl)-sn-glycero-3-phosphocholine + (9Z)-octadecenoyl-CoA = 1,2-di-(9Z-octadecenoyl)-sn-glycero-3-phosphocholine + CoA (RHEA:86879)
- 2-hexadecanoyl-sn-glycero-3-phosphocholine + hexadecanoyl-CoA = 1,2-dihexadecanoyl-sn-glycero-3-phosphocholine + CoA (RHEA:86891)
- 2-(9Z-octadecenoyl)-sn-glycero-3-phosphocholine + (9Z,12Z)-octadecadienoyl-CoA = 1-(9Z,12Z-octadecadienoyl)-2-(9Z-octadecenoyl)-sn-glycero-3-phosphocholine + CoA (RHEA:86895)
- 2-hexadecanoyl-sn-glycero-3-phosphocholine + octadecanoyl-CoA = 1-octadecanoyl-2-hexadecanoyl-sn-glycero-3-phosphocholine + CoA (RHEA:87415)
- 2-hexadecanoyl-sn-glycero-3-phosphocholine + eicosanoyl-CoA = 1-eicosanoyl-2-hexadecanoyl-sn-glycero-3-phosphocholine + CoA (RHEA:87419)
- docosanoyl-CoA + 2-hexadecanoyl-sn-glycero-3-phosphocholine = 1-docosanoyl-2-hexadecanoyl-sn-glycero-3-phosphocholine + CoA (RHEA:87855)
- 2-hexadecanoyl-sn-glycero-3-phosphocholine + tetracosanoyl-CoA = 1-tetracosanoyl-2-hexadecanoyl-sn-glycero-3-phosphocholine + CoA (RHEA:87859)
- hexacosanoyl-CoA + 2-hexadecanoyl-sn-glycero-3-phosphocholine = 1-hexacosanoyl-2-hexadecanoyl-sn-glycero-3-phosphocholine + CoA (RHEA:87863)
- octacosanoyl-CoA + 2-hexadecanoyl-sn-glycero-3-phosphocholine = 1-octacosanoyl-2-hexadecanoyl-sn-glycero-3-phosphocholine + CoA (RHEA:87867)
- triacontanoyl-CoA + 2-hexadecanoyl-sn-glycero-3-phosphocholine = 1-triacontanoyl-2-hexadecanoyl-sn-glycero-3-phosphocholine + CoA (RHEA:87871)
- 2-heptadecanoyl-sn-glycero-3-phosphocholine + hexacosanoyl-CoA = 1-hexacosanoyl-2-heptadecanoyl-sn-glycero-3-phosphocholine + CoA (RHEA:87875)
- 2-(9Z-octadecenoyl)-sn-glycero-3-phosphocholine + (4Z,7Z,10Z,13Z,16Z,19Z)-docosahexaenoyl-CoA = 1-(4Z,7Z,10Z,13Z,16Z,19Z)-docosahexaenoyl-2-(9Z-octadecenoyl)-sn-glycero-3-phosphocholine + CoA (RHEA:88079)
- 2-(9Z-octadecenoyl)-sn-glycero-3-phosphocholine + (5Z,8Z,11Z,14Z)-eicosatetraenoyl-CoA = 1-(5Z,8Z,11Z,14Z)-eicosatetraenoyl-2-(9Z-octadecenoyl)-sn-glycero-3-phosphocholine + CoA (RHEA:88087)

Enzymes curated in Swiss-Prot (2 proteins, 2 organisms):
- Homo sapiens (Human): LPGAT1 (Q92604; experimental; PMID:36049524)
- Mus musculus (Mouse): Lpgat1 (Q91YX5; experimental; PMID:36049524)

Literature: PMID:14299609, PMID:5660084

Enzyme classification: EC 2.3.1.62, 2-acylglycerophosphocholine O-acyltransferase
Gene Ontology function: GO:0047190 2-acylglycerophosphocholine O-acyltransferase activity
Cross-references: MetaCyc 2.3.1.62-RXN; Reactome R-HSA-1482533.2; KEGG R01319
Rhea entry RHEA:10332.
